# Fructoselysine
KEGG compound C16488
Also called: N6-(D-Fructosyl)-L-lysine

Properties
* Formula: C12H24N2O7
* Exact mass: 308.1584
* Mol weight: 308.33

Reactions
* Fructoselysine + ATP <=> Fructoselysine 6-phosphate + ADP (R08124, EC 2.7.1.218)
* Fructoselysine <=> Psicoselysine (R11720, EC 5.1.3.41)

Pathways
* Phosphotransferase system (PTS) (map02060)

Cross-references
* PubChem: 47205784
* NIKKAJI: J491.162H
